A KEGG ortholog group

Pathways
Glycolysis / Gluconeogenesis
Phosphotransferase system (PTS)

Functional classification
KEGG pathway modules > Structural complex > Environmental information processing > Phosphotransferase system (PTS) > M00268  PTS system, arbutin-like II component
Enzymes > 2. Transferases > 2.7  Transferring phosphorus-containing groups > 2.7.1  Phosphotransferases with an alcohol group as acceptor > 2.7.1.69  protein-Npi-phosphohistidine---sugar phosphotransferase
Transporters > Phosphotransferase System (PTS) > Enzyme II > Arbutin-like II component

Name of this ortholog: PTS system, arbutin-like IIB component
KEGG ortholog K02749
Symbol: PTS-Arb-EIIB, glvB
EC: 2.7.1.69

Cross-references
COG:
GO:
